Relations of Homo sapiens SLC7A5 in Comparative Toxicogenomics Database, through Pathway Commons
Pathway Commons computed the links between genes from records about chemicals. Many just mean that two genes share a chemical or a treatment in the cited papers.

SLC7A5 changes the state of CACNA2D2 [PMID 11687876, 14660671, 27818298]; GABBR1 [PMID 11125035, 27818298]; GABBR2 [PMID 11125035, 27818298].
SLC7A5 has its expression controlled by AHR [PMID 20619336, 26621329]; EGR1 [PMID 26621329]; ESR1 [PMID 20884965]; INS [PMID 28628672]; NAT10 [PMID 35877022]; NOG [PMID 27188386]; PON1 [PMID 21673326]; PPARA [PMID 19710929]; TGFB1 [PMID 30165855]; TP53 [PMID 19946333].
SLC7A5 is affected by 1,1,1-Trichloro-2-(o-chlorophenyl)-2-(p-chlorophenyl)ethane [PMID 22609851]; 1-chloro-2,4-dinitrobenzene [PMID 17374397]; 17alpha-ethynylestradiol [PMID 18936297, 20170705]; 17beta-estradiol [PMID 14664709, 15757668, 17555868, 19167446, 20106945, 22609851 and 7 more]; 2,3,7,8-tetrachlorodibenzodioxine [PMID 11489354, 16697128, 17555868, 19684285, 19692669, 19901195 and 10 more]; 2-methylcholine [PMID 21179406]; 3,3',4,4',5-pentachlorobiphenyl [PMID 19692669, 23196670]; 3-isobutyl-1-methyl-7H-xanthine [PMID 28628672]; 4,4'-sulfonyldiphenol [PMID 31945527, 34831106]; 4-(ethoxymethylene)-2-phenyloxazol-5-one [PMID 17374397]; 4-hydroxyphenyl retinamide [PMID 15958647, 28973697]; 5-aza-2'-deoxycytidine [PMID 23300844]; AM-251 [PMID 16500647]; Acetylglucosamine [PMID 18047607]; Aflatoxin B2 alpha [PMID 30157460]; Arsenic [PMID 25304211, 32603190]; Bisphenol B [PMID 32387340]; CH-223191 [PMID 26621329]; Enterolactone [PMID 19167446]; FR900359 [PMID 37730182]; Indeno[1,2,3-cd]pyrene [PMID 32251684]; L-tryptophan [PMID 32781018]; N(alpha)-methyl-L-tryptophan [PMID 31054353]; N-methyl-4-phenylpyridinium [PMID 22776087, 24810058, 28801915]; Nicotine [PMID 23825647].
SLC7A5 is affected by Resveratrol [PMID 19167446]; S-(1,2-dichlorovinyl)-L-cysteine [PMID 36576512]; Selenium [PMID 19244175]; acrylamide [PMID 32763439]; actinomycin D [PMID 26621329]; afimoxifene [PMID 19901195]; aflatoxin B1 [PMID 30157460, 32234424]; all-trans-retinoic acid [PMID 16054129, 21934132, 23724009, 33167477]; antimycin A [PMID 33512557]; aristolochic acid A [PMID 33212167]; atrazine [PMID 22378314]; azoxystrobin [PMID 33512557]; benzene [PMID 19162166]; benzo[a]pyrene [PMID 20106945, 21569818, 26238291, 26621329, 27901495, 32234424 and 1 more]; benzo[a]pyrene diol epoxide I [PMID 17944540, 19150397]; beta-naphthoflavone [PMID 19737606]; bexarotene [PMID 17178900]; bis(2-ethylhexyl) phthalate [PMID 31163220]; bisphenol A [PMID 20170705, 23019147, 25047013, 25181051, 29718440, 30816183 and 9 more]; bisphenol F [PMID 34831106]; bortezomib [PMID 20977926]; butan-1-ol [PMID 29432896]; cadmium dichloride [PMID 25596134, 26472689, 30998937]; carbamazepine [PMID 25979313]; chloroacetaldehyde [PMID 25596134].
SLC7A5 is affected by chloropicrin [PMID 26352163]; cholesterol [PMID 26296894]; chrysene [PMID 26621329]; cidofovir anhydrous [PMID 25596134]; cisplatin [PMID 23300844, 25596134, 27594783]; clodronic acid [PMID 25596134]; cobalt dichloride [PMID 19320972]; colforsin daropate hydrochloride [PMID 28786956]; cosmetic [PMID 33325755]; coumestrol [PMID 19167446]; crocidolite asbestos [PMID 25757056]; cycloheximide [PMID 19684285]; cyclosporin A [PMID 20106945, 22147139, 24907557, 25562108, 25596134, 30008028]; daidzein [PMID 15757668]; deguelin [PMID 33512557]; dexamethasone [PMID 22733784, 25047013, 28628672]; dicrotophos [PMID 28302478]; diethylstilbestrol [PMID 19371625, 26865669]; dioxygen [PMID 25596134, 26516004]; disodium selenite [PMID 24383545]; dorsomorphin [PMID 27188386]; doxorubicin [PMID 29803840]; entinostat [PMID 26272509, 27188386]; estrone [PMID 26865669]; ethanol [PMID 29432896].
SLC7A5 is affected by ethyl methanesulfonate [PMID 23649840]; fenofibrate [PMID 25596134]; fenpyroximate [PMID 33512557]; flame retardant [PMID 33325755]; fulvestrant [PMID 26865669]; genistein [PMID 15757668, 20884965, 23019147, 26865669]; hydrogen peroxide [PMID 12419474]; ibuprofen [PMID 25596134]; ifosfamide [PMID 25596134]; indometacin [PMID 28628672]; isoniazide [PMID 30008028]; isotretinoin [PMID 20436886]; ivermectin [PMID 32959892]; leflunomide [PMID 28988120]; mercury dibromide [PMID 26272509, 27188386]; mestranol [PMID 26865669]; methyl methanesulfonate [PMID 23649840]; methylmercury chloride [PMID 23179753, 26272509, 27188386, 28001369]; methylmercury compound [PMID 20005941]; nickel atom [PMID 23195993, 25583101]; nickel dichloride [PMID 17312168]; nickel sulfate [PMID 16780908, 17374397, 18651567]; ochratoxin A [PMID 30008028]; oxaliplatin [PMID 17762391]; p-chloromercuribenzoic acid [PMID 26272509, 27188386].
SLC7A5 is affected by panobinostat [PMID 26272509, 27188386]; paracetamol [PMID 21420995, 26690555, 29067470, 30008028, 30723492, 33387578]; perfluorononanoic acid [PMID 32588087]; perfluorooctane-1-sulfonic acid [PMID 33138996, 36864359]; perfluorooctanoic acid [PMID 33325755]; phenylmercury acetate [PMID 26272509, 27188386]; phytoestrogen [PMID 33325755]; picoxystrobin [PMID 33512557]; pirinixic acid [PMID 19710929]; piroxicam [PMID 21858171]; plasticiser [PMID 33325755]; potassium bromate [PMID 30008028]; progesterone [PMID 18037150]; pyrimidifen [PMID 33512557]; quercetin [PMID 21632981]; raloxifene hydrochloride [PMID 26865669]; rotenone [PMID 28374803, 33512557]; seliciclib [PMID 26621329]; silicon dioxide [PMID 25895662]; sodium arsenite [PMID 12760830, 29301061]; sunitinib [PMID 31533062]; tamoxifen [PMID 19155303]; tebufenpyrad [PMID 33512557]; temozolomide [PMID 31758290]; tert-butyl hydroperoxide [PMID 12419474].
SLC7A5 is affected by tetraphene [PMID 26621329]; thapsigargin [PMID 22378314]; thifluzamide [PMID 33512557]; trichostatin A [PMID 24935251, 26272509, 27188386]; tunicamycin [PMID 22378314, 29453283]; valproic acid [PMID 23179753, 24383497, 24935251, 26272509, 27188386, 28001369 and 2 more]; zearalenone [PMID 19371625, 36828454]; zidovudine [PMID 24292225]; zoledronic acid [PMID 24714768, 25596134].